Relations of Homo sapiens UMPS in Comparative Toxicogenomics Database, through Pathway Commons
Pathway Commons computed the links between genes from records about chemicals. Many just mean that two genes share a chemical or a treatment in the cited papers.

UMPS has its state changed by AQP7 [PMID 11972053, 32406909]; AQP9 [PMID 11972053, 19341753, 32406909]; AS3MT [PMID 28537708, 32406909]; CTSL [PMID 23968587, 32406909]; GSTO1 [PMID 16930657, 32406909]; PNP [PMID 12928150, 19248796, 32406909]; SLCO1B1 [PMID 16479312, 32406909].
UMPS is affected by (-)-gambogic acid [PMID 19084572]; 1-chloro-2,4-dinitrobenzene; 2,4,6-tribromophenol [PMID 31675489]; 2,4-dibromophenyl 2,4,6-tribromophenyl ether [PMID 31675489]; 5-fluorouracil [PMID 16557585, 17854773, 19084572, 20570612]; Arsenic [PMID 25304211]; Bisphenol B [PMID 34186270]; Copper [PMID 20971185]; Docetaxel [PMID 16557585]; FR900359 [PMID 37730182]; Lactic Acid [PMID 30851411]; Resveratrol [PMID 23557933]; Rosiglitazone [PMID 20847119]; afimoxifene [PMID 21233418]; all-trans-retinoic acid [PMID 33167477]; aristolochic acid A [PMID 33212167]; arsenite(3-) [PMID 32406909]; azaribine [PMID 1036874]; benzo[a]pyrene [PMID 27901495]; benzo[a]pyrene diol epoxide I [PMID 20382639]; benzoates [PMID 29472718]; bisphenol A [PMID 25181051, 29275510, 31675489, 34186270, 37567409]; bisphenol F [PMID 34186270]; cadmium atom [PMID 35301059]; cisplatin [PMID 16568373].
UMPS is affected by cobalt dichloride [PMID 19320972, 19376846]; copper(II) sulfate [PMID 19549813, 19789285]; coumestrol [PMID 19167446]; cyclosporin A [PMID 25562108]; cylindrospermopsin [PMID 24921660]; decabromodiphenyl ether [PMID 31675489]; dicrotophos [PMID 28302478]; estrogen [PMID 21233418]; ivermectin [PMID 32959892]; methotrexate [PMID 24449571]; mitomycin C [PMID 16568373]; nickel dichloride [PMID 17312168]; paclitaxel [PMID 16568373]; perfluorooctanoic acid [PMID 26879310]; pioglitazone [PMID 20847119]; progesterone [PMID 18037150, 19693291]; sodium arsenite [PMID 34032870]; tert-butyl hydroperoxide [PMID 20847119]; troglitazone [PMID 20847119]; valproic acid [PMID 17292431, 17963808, 23179753, 25979313]; wogonin [PMID 20570612].
UMPS is in a complex with G3BP1.